# KDM8
Organism: Homo sapiens

Complexes listed under this subunit:
- KDM8 x2 [PDB; PDB:4aap, PDB:6f4n, PDB:4gaz, PDB:3uyj]
- KDM8-RCCD1 complex: RCCD1, KDM8 [CORUM, PDB; PMID 24981860; PDB:6f4s, PDB:6f4t, PDB:6f4r]